# TrpR regulon

Organism: Actinobacillus succinogenes 130Z
Source: RegPrecise 3
Regulator type: Transcription factor
Regulation mode: repressor
Size: 9 genes in 5 operons
Method: comparative genomics reconstruction; positions are relative to the first gene's start codon

Regulated operons:
- trpB-trpA. Site: TGTACTAGTTAACTAGTATG at -52 (score 5.8). Genes: trpB (Asuc_1478): Tryptophan synthase beta chain (EC 4.2.1.20); trpA (Asuc_1479): Tryptophan synthase alpha chain (EC 4.2.1.20).
- trpR. Site: TGCACTAGTTTAATAGTGTA at -33 (score 6.7). Genes: trpR (Asuc_1556): trp operon repressor.
- trpE-trpG-trpD-trpC. Site: TGTACTAGTTTAATAGTGCA at -46 (score 6.9). Genes: trpE (Asuc_1272): Anthranilate synthase, aminase component (EC 4.1.3.27); trpG (Asuc_1271): Anthranilate synthase, amidotransferase component (EC 4.1.3.27); trpD (Asuc_1270): Anthranilate phosphoribosyltransferase (EC 2.4.2.18); trpC (Asuc_1269): Indole-3-glycerol phosphate synthase (EC 4.1.1.48) / Phosphoribosylanthranilate isomerase (EC 5.3.1.24).
- aroG. Site: TGAACTAGTTTACTAGTGCA at -176 (score 6.7). Genes: aroG (Asuc_1428): 2-keto-3-deoxy-D-arabino-heptulosonate-7-phosphate synthase (EC 2.5.1.54).
- mtr. Site: TGCACTACTATAATAGTGCA at -44 (score 6.4). Genes: mtr (Asuc_0628): Tryptophan-specific transport protein.

Biological process: Tryptophan biosynthesis
Effector: Tryptophan
Regulator family: TrpR
Regulator locus tag: Asuc_1556
Regulog: TrpR - Pasteurellales
